A biochemical reaction

Equation:
[N-(6-Aminohexanoyl)]n(n) + H2O <=> [N-(6-Aminohexanoyl)]n(n-1) + 6-Aminohexanoate

Compounds:
* H2O (C00001, H2O)
* 6-Aminohexanoate (C02378, C6H13NO2)
* [N-(6-Aminohexanoyl)]n (C20988, H2O(C6H11NO)n)

Substrate-product pairs:
* 6-Aminohexanoate / [N-(6-Aminohexanoyl)]n (RC00090)

This reaction is 6-aminohexanoate-oligomer exoamidohydrolase.
KEGG reaction R10975

Enzymes:
* 6-aminohexanoate-oligomer exohydrolase (EC 3.5.1.46)

Orthologs:
* 6-aminohexanoate-oligomer exohydrolase (nylB, K01453)

Cross-references:
* RHEA: 18228
